Regulog: SgaR2 - Bifidobacteriaceae
Species: Bifidobacteriaceae
Database: RegPrecise 3
Biological process: Ascorbate utilization
Effector: Ascorbate-6-phosphate
Regulator family: LacI
Regulator type: Transcription factor
Regulation mode: repressor
Genomes: Bifidobacterium bifidum NCIMB 41171 (4 genes); Gardnerella vaginalis 409-05 (7 genes)
Most common sites: TTGAGAAATCGGTTTCCGGG, CCCGGAAACCGATTTCTCAA, AAGTGAAAACGTTTTCTGTA, TACAGAAAACGTTTTCACTT

Regulated gene orthologs, most conserved first:
- sgaA2 (Ascorbate-specific PTS system, EIIA component (EC 2.7.1.69)): 2 of 2 genomes (BbifN4_010100009110, HMPREF0424_1267)
- sgaB2 (Ascorbate-specific PTS system, EIIB component (EC 2.7.1.69)): 2 of 2 genomes (BbifN4_010100009115, HMPREF0424_1266)
- sgaT2 (Ascorbate-specific PTS, EIIC component): 2 of 2 genomes (BbifN4_010100009120, HMPREF0424_1264)
- sgaR2 (Predicted transcriptional regulator of ascorbate utilization, LacI family): 2 of 2 genomes (BbifN4_010100009105, HMPREF0424_1270)
- hpr (Phosphotransferase system, phosphocarrier protein HPr): 1 of 2 genomes (HMPREF0424_1269)
- ptsI (Phosphoenolpyruvate-protein phosphotransferase of PTS system (EC 2.7.3.9)): 1 of 2 genomes (HMPREF0424_1268)
